Reaction: S-methyl-5'-thioadenosine + N-isovaleryl-L-homoserine lactone + H(+) + CoA = S-adenosyl-L-methionine + 3-methylbutanoyl-CoA
Mass and charge balanced.
Compounds:
- S-methyl-5'-thioadenosine (MNXM1101977; chebi:17509), C11H15N5O3S, charge 0, SMILES CSC[C@H]1O[C@@H](N2C=NC3=C2N=CN=C3N)[C@H](O)[C@@H]1O
- N-isovaleryl-L-homoserine lactone (MNXM146420; chebi:74958), C9H15NO3, charge 0, SMILES CC(C)CC(=O)N[C@H]1CCOC1=O
- H(+) (MNXM1; mnx:PROTON), H, charge 1, SMILES [H+]
- CoA (MNXM727276; chebi:57287), C21H32N7O16P3S, charge -4, SMILES CC(C)(COP(=O)([O-])OP(=O)([O-])OC[C@H]1O[C@@H](N2C=NC3=C2N=CN=C3N)[C@H](O)[C@@H]1OP(=O)([O-])[O-])[C@@H](O)C(=O)NCCC(=O)NCCS
- S-adenosyl-L-methionine (MNXM1363767; chebi:59789), C15H23N6O5S, charge 1, SMILES C[S+](CC[C@H]([NH3+])C(=O)[O-])C[C@H]1O[C@@H](N2C=NC3=C2N=CN=C3N)[C@H](O)[C@@H]1O
- 3-methylbutanoyl-CoA (MNXM1363975; chebi:57345), C26H40N7O17P3S, charge -4, SMILES CC(C)CC(=O)SCCNC(=O)CCNC(=O)[C@H](O)C(C)(C)COP(=O)([O-])OP(=O)([O-])OC[C@H]1O[C@@H](N2C=NC3=C2N=CN=C3N)[C@H](O)[C@@H]1OP(=O)([O-])[O-]

The same reaction in each source database:
- KEGG: 3-Methylbutanoyl-CoA + S-Adenosyl-L-methionine <=> CoA + 5'-Methylthioadenosine + N-Isovaleryl-L-homoserine lactone
- MetaCyc: S-adenosyl-L-methionine + 3-methylbutanoyl-CoA => coenzyme A + S-methyl-5'-thioadenosine + N-isovaleryl-L-homoserine lactone + H+
- Rhea: 3-methylbutanoyl-CoA + S-adenosyl-L-methionine = N-isovaleryl-L-homoserine lactone + S-methyl-5'-thioadenosine + CoA + H(+)
- ModelSEED: S-Adenosyl-L-methionine + Isovaleryl-CoA = CoA + H+ + 5-Methylthioadenosine + N-Isovaleryl-L-homoserine lactone

Names: isovaleryl-CoA:S-adenosyl-L-methionine isovaleryltranserase (lactone-forming, methylthioadenosine-releasing); isovaleryl-homoserine lactone synthase
EC numbers: 2.3.1.228 (isovaleryl-homoserine lactone synthase)
Source identifiers: KEGG R10526, MetaCyc RXN-14718, Rhea 37471, ModelSEED rxn40302
MetaNetX MNXR113857
